Possible Homo sapiens genes, matched automatically to the figure's text: BBC3, ABI2, TP73, PERP, TP53

Caption: Incorporating information of both the inherited and somatic genetics of the p53 gene could further define patient populations in their abilities to respond to certain therapies. (A) Some studies suggest that cells from individuals with the proline (Pro) allele of p53 codon72 will undergo less apoptosis in response to DNA-damage-inducing therapies compared with individuals with the arginine (Arg) allele of p53 codon72. This has been suggested to be caused by less transcriptional activation of apoptotic effectors. (B) Other studies suggest that cancer cells with somatic p53 mutations from individuals with the proline (Pro) allele of p53 codon72 will undergo more apoptosis in response to DNA-damage-inducing therapies compared with individuals with the arginine (Arg) allele of p53 codon72. This has been suggested to be potentially because of an enhanced inhibition of the p73 tumor suppressor by mtp53-codon72-Arg.
Paper: Single-nucleotide Polymorphisms in the p53 Signaling Pathway. Lukasz F. Grochola, et al. Cold Spring Harb Perspect Biol. 2010 May;2(5):a001032. PMC2857176, Figure 1
Pathway figure: Incorporating information of both the inherited and somatic genetics of the p53 gene could further define patient populations in their abilities to respond to certain therapies
